Text mining of the figure suggests these Homo sapiens genes: LRP5, LRP6, GSK3B, APC, CTNNB1, TCF4, S100A4, CDH1, COL1A1, CDH2

Caption: Schematic representation of S100A4 regulation of the Wnt/β-catenin/TCF-4 pathway in CRS.
Paper: S100A4/TCF Complex Transcription Regulation Drives Epithelial-Mesenchymal Transition in Chronic Sinusitis Through Wnt/GSK-3β/β-Catenin Signaling. Ningyue Gong, et al. Front Immunol. 2022;13:835888. PMC8832002, F7
Pathway figure: S100A4/TCF Complex Transcription Regulation Drives Epithelial-Mesenchymal Transition in Chronic Sinusitis Through Wnt/GSK-3B/Beta-Catenin Signaling
